Increase, DNA damage leads to Tissue resident cell activation
Key event relationship 1898, AOP-Wiki
Upstream event: Increase, DNA damage
Downstream event: Tissue resident cell activation

Part of:
- Increased DNA damage leading to increased risk of breast cancer (AOP 293)
- Increased reactive oxygen and nitrogen species (RONS) leading to increased risk of breast cancer (AOP 294)

Biological plausibility:
High. Biological plausibility is high since DNA damage generates inflammatory signals (DAMPS).